Casein kinase II subunit alpha' (gene CSNK2A2, UniProt P19784, HMDBP01476, locus 16q21); also called CK II alpha'

Organism: Homo sapiens
Type: enzyme
EC: 2.7.11.1
General function: Involved in protein kinase activity
Specific function: Casein kinases are operationally defined by their preferential utilization of acidic proteins such as caseins as substrates. The alpha and alpha' chains contain the catalytic site. Participates in Wnt signaling. CK2 phosphorylates 'Ser-392' of p53/TP53 following UV irradiation
Domains: Pkinase (PF00069)

Associated metabolites:
Adenosine triphosphate; ADP

Gene Ontology:
Function: binding; protein serine/threonine kinase activity; protein kinase activity; catalytic activity; atp binding; adenyl ribonucleotide binding; adenyl nucleotide binding; purine nucleoside binding; transferase activity; transferase activity, transferring phosphorus-containing groups; nucleoside binding; kinase activity
Process: metabolic process; protein amino acid phosphorylation; phosphorylation; phosphate metabolic process; phosphorus metabolic process; cellular metabolic process

References:
PMID 15489334, PMID 19608861, PMID 18691976, PMID 19369195, PMID 17344846, PMID 11239457, PMID 12393879, PMID 2174700